Caption: Working model of phrenic motor facilitation (pMF). pMF is initiated by multiple Gq (5-HT2A/B) or Gs (5-HT7 and A2A) protein coupled metabotropic receptors (the Q and S pathways, respectively). NADPH oxidase is necessary for the Q pathway to pMF. Here, we have given PCPA (tryptophan hydroxylase inhibitor), with and without methysergide (broad spectrum 5-HT antagonist), with and without apocynin (NADPH oxidase inhibitor), and/or MSX-3 (adenosine A2A receptor antagonist) in an effort to identify Q and S pathway contributions to the mechanism of compensatory respiratory plasticity in motor neuron disease. By blocking these mechanisms, we originally hypothesized that ventilatory capacity would decrease in end-stage SOD1G93A rats.
Paper: Neither Serotonin nor Adenosine-dependent Mechanisms Preserve Ventilatory Capacity in ALS rats. N.L. Nichols, et al. Respir Physiol Neurobiol. ;197:19-28. PMC4022482, F1
Pathway figure: Working model of phrenic motor facilitation (pMF)
